Operon: trpLEDCBA
Species: Escherichia coli K-12 MG1655
Database: RegulonDB 14.5
Location: 1316416-1323082, reverse strand
Promoter sequences: the transcription start is the capital letter

Genes in order:
1. trpL (b1265): trp operon leader peptide
2. trpE (b1264): anthranilate synthase subunit TrpE
3. trpD (b1263): anthranilate synthase subunit TrpD
4. trpC (b1262): fused indole-3-glycerol phosphate synthase/phosphoribosylanthranilate isomerase
5. trpB (b1261): tryptophan synthase subunit β
6. trpA (b1260): tryptophan synthase subunit α

Transcription units:
- trpL, from promoter trpLp (sigma70), start -26 from trpL, sequence tggcaaatattctgaaatgagctgttgacaattaatcatcgaactagttaactagtacgcAagttcacgtaaaaagggtat; repressed by TrpR-L-tryptophan; ends at a mapped terminator. Weak evidence, PMID 7038627, 781271, 31540875.
- trpL, trpE, trpD, trpC, trpB, trpA, from promoter trpLp (sigma70), start -26 from trpL, sequence tggcaaatattctgaaatgagctgttgacaattaatcatcgaactagttaactagtacgcAagttcacgtaaaaagggtat; activated by RydC; repressed by TrpR-L-tryptophan, GcvB; ends at a mapped terminator. Strong evidence, PMID 4866380, 5323613, 5339605, 781269, 781274, 9694845, 2409288, 12754220, 8516330, 4578102, 3050131, 6168281, 4872441, 4586412, 6159477, 3315853, 118451, 781270, 340702, 781271, 366606, 2991886, 368800.
- trpC, trpB, trpA, from promoter trpCp (sigma70), start -156 from trpC, sequence gcaggcggaacaccggaagaaaaccgtgacattttaacacgtttgttacaaggtaaaggcGacgccgcccatgaagcagcc. Strong evidence, PMID 4866380, 5323613, 5339605, 7038627, 12754220.
